Candidate Homo sapiens genes, from OCR of the figure and alias matching: IRS1, RPS6, EIF4E

Caption: Schematic of myomiR interaction with Akt-mTORC1 signaling pathway.
Paper: Skeletal Muscle myomiR Are Differentially Expressed by Endurance Exercise Mode and Combined Essential Amino Acid and Carbohydrate Supplementation. Lee M. Margolis, et al. Front Physiol. 2017;8:182. PMC5362638, F2
Pathway figure: MyomiR interaction with Akt-mTORC1 signaling pathway
